Organism: Homo sapiens
Source: OmniPath curated transcription factor targets

Targets, with the resources that list them (3):
- KLF2 (KLF transcription factor 2): KEGG
- NFE2L2 (NFE2 like bZIP transcription factor 2): KEGG
- HEBP1 (heme binding protein 1): KEGG

Transcription factor: PLAT (plasminogen activator, tissue type)
